DPP4: pathway-derived functional interactions
Reactome functional interaction network. Organism: Homo sapiens.

DPP4 acts on [catalysis] GCG, GIP.